Automatic matches of the figure's words to Homo sapiens gene names (unchecked): CD40, CD27, TRAF2, TRAF3, CYLD, MIR562, MIR892B, RELB

Caption: miRNA-mediated modulation of NF-κB signaling in breast cancer: This schematic illustrates the regulatory roles of miRNAs in modulating both the canonical and non-canonical NF-κB signaling pathways, which are critical in controlling cell proliferation, survival, apoptosis, and inflammatory responses in breast cancer. In the canonical pathway, activation of receptors such as TLR, TNFR1, and IL-1R initiates downstream signaling that activates the IKK complex (IKKα, IKKβ, and NEMO), leading to IκBα phosphorylation and degradation. This releases NF-κB dimers (p50/p65/c-Rel), which translocate to the nucleus to induce transcription of pro-inflammatory cytokines, chemokines, and survival genes. Dysregulated miRNAs, including miR-29a, miR-138, miR-423, miR-187, miR-562, miR-362-5p, miR-892b, miR-200b, miR-222, miR-370-3p, miR-187, miR-222, miR-322, miR-26b, miR-373, miR-520 etc., influence these steps by targeting IKK components or IκBα, thereby altering NF-κB activation and its transcriptional output. The non-canonical pathway, activated by TNF, RANK, CD27, and CD40, involves the TRAF2/TRAF3/NIK/IKKα axis, culminating in p100 processing to p52 and nuclear translocation of p52/RelB dimers. miRNAs such as miR-29b-3p, miR-370-3p, miR-301b, miR-892b-3p, miR-1910-3p, miR-188-5p, etc., modulate this pathway by targeting TRAF3, NIK, or RelB, thereby influencing tumor cell survival and apoptosis. Collectively, the interplay between miRNAs and NF-κB signaling orchestrates a complex regulatory network that determines the inflammatory and oncogenic balance in breast cancer, highlighting miRNAs as potential biomarkers and therapeutic targets
Paper: The dual facets of MiRNA in modulating NF-κB in breast cancer. Mukesh Kumar Manickasamy, et al. Cancer Cell Int. 2026;26(NA). PMC12866160, F5
Pathway figure: Dual facets of MiRNA in modulating NFKB in breast cancer
